Exchange in Escherichia coli UMNK88
Subsystem of iUMNK88_1353, a genome-scale metabolic model of Escherichia coli UMNK88. It holds 4 reactions and 5 genes.

1. Glutathione peridoxase, EC 1.11.1.9
   2 Reduced glutathione + Hydrogen peroxide → Oxidized glutathione + 2 H2O  (cytosol)
   Genes: UMNK88_2173

2. O-acetyl-L-serine sulfhydrylase, EC 2.5.1.47
   O-Acetyl-L-serine + Thiosulfate → Acetate + S-Sulfo-L-cysteine  (cytosol)
   Genes: cysM

3. Agmatine/putrescine antiporter (periplasm)
   Agmatine [periplasm] + Putrescine [cytosol] ⇌ Agmatine [cytosol] + Putrescine [periplasm]
   Genes: UMNK88_605

4. Diguanylate cyclase
   2 GTP → Cyclic diguanosine monophosphate + 2 Diphosphate  (cytosol)
   Genes: UMNK88_1934 or UMNK88_1932